Sulfatase oxidation in Clostridium perfringens (strain 13 / Type A)

Class: Protein modification

Member: Cysteine-type anaerobic sulfatase-maturating enzyme, gene CPE0635, UniProt Q8XMQ3, EC 1.8.98.7
  L-cysteinyl-[sulfatase] + S-adenosyl-L-methionine + H2O = 3-oxo-L-alanyl-[sulfatase] + hydrogen sulfide + 5'-deoxyadenosine + L-methionine + 2 H(+) [RHEA:61592]
  Cofactors: [4Fe-4S] cluster
  Evidence for the pathway: by similarity
